# NEK2 (NIMA related kinase 2)

Organism: Homo sapiens
Source: PhosphoSitePlus regulatory sites

Modified sites with a known effect (5):
- T170 phosphorylation: ARILNHDtSFAKTFV | domain Pkinase | function: enzymatic activity, induced | PMID 17197699
- S171 phosphorylation: RILNHDTsFAKTFVG | domain Pkinase | function: enzymatic activity, induced | PMID 17197699
- T175 phosphorylation: HDTSFAKtFVGTPYY | domain Pkinase | function: enzymatic activity, induced | PMID 17197699
- T179 phosphorylation: FAKTFVGtPYYMSPE | domain Pkinase | function: enzymatic activity, inhibited | PMID 17197699
- S241 phosphorylation: RRIPYRYsDELNEII | domain Pkinase | function: enzymatic activity, inhibited | PMID 17197699

Protein type: EC 2.7.11.1; KINASE; Kinase, protein; Nucleolus; Protein kinase, Other; Protein kinase, Ser/Thr (non-receptor)
UniProt: P51955
